Isoleucine biosynthesis
Source: PANTHER, through Pathway Commons. Organism: Homo sapiens.
Pathway Commons derived these pairs by rule from the database's reactions. Any PMIDs belong to those reactions, and may not test the pair.

Relations between its molecules:
Each of pyruvate, 2-oxobutanoate is consumed under control of ILVBL.
3-methyl-2-oxovalerate is consumed under control of BCAT1, BCAT2 [PMID 6933702, 9165094].
glutamate(2-) is consumed under control of BCAT1, BCAT2.
L-threonine is used to produce ammonia; 2-oxobutanoate [PMID 12361482].
3-methyl-2-oxovalerate is used to produce 2-oxoglutarate(2-) [PMID 6933702, 9165094, 11264579, 12269802, 16141215]; L-isoleucine [PMID 6933702, 9165094].
glutamate(2-) is used to produce 2-oxoglutarate(2-), L-isoleucine.
2,3-Dihydroxy-3-methylpentanoate is used to produce 3-methyl-2-oxovalerate.
Each of BCAT1, BCAT2 controls production of 2-oxoglutarate(2-), L-isoleucine [PMID 6933702, 9165094].
pyruvate reacts with 2-oxobutanoate.
3-methyl-2-oxovalerate reacts with glutamate(2-).

Genes (3): BCAT1, BCAT2, ILVBL
Small molecules (9): 2,3-Dihydroxy-3-methylpentanoate; 2-oxobutanoate; 2-oxoglutarate(2-); 3-methyl-2-oxovalerate; L-isoleucine; L-threonine; ammonia; glutamate(2-); pyruvate